References for The Viral Pore-forming Toxin (VPT) Family (TC 1.C.141)
============================================================

Chong, S.Y., R. Naidu, I. Othman, and S.A. Zainal Abidin. (2025). Consolidation of venom proteomes from major Cnidarian species (Scyphozoa and Cubozoa) obtained using liquid chromatography-tandem mass spectrometry. Toxicon 265: 108491.